Reaction: Reduced acceptor + N-debenzoyl-(3'-RS)-2'-deoxytaxol + O2 = 3'-N-debenzoyltaxol + Acceptor + H2O
Not balanced or not checked.
Compounds:
- Reduced acceptor (MNXM1102419; keggC:C00030)
- N-debenzoyl-(3'-RS)-2'-deoxytaxol (MNXM3066; metacycM:CPD-12845), C40H48NO12, charge 1, SMILES CC(=O)O[C@H]1C(=O)[C@@]2(C)[C@H]([C@H](OC(=O)C3=CC=CC=C3)[C@]3(O)C[C@H](OC(=O)C[C@@H]([NH3+])C4=CC=CC=C4)C(C)=C1C3(C)C)[C@]1(OC(C)=O)CO[C@@H]1C[C@@H]2O
- O2 (MNXM735438; chebi:15379), O2, charge 0, SMILES O=O
- 3'-N-debenzoyltaxol (MNXM3067; chebi:63863), C40H48NO13, charge 1, SMILES CC(=O)O[C@H]1C(=O)[C@@]2(C)[C@H]([C@H](OC(=O)C3=CC=CC=C3)[C@]3(O)C[C@H](OC(=O)[C@H](O)[C@@H]([NH3+])C4=CC=CC=C4)C(C)=C1C3(C)C)[C@]1(OC(C)=O)CO[C@@H]1C[C@@H]2O
- Acceptor (MNXM8975; keggC:C00028)
- H2O (WATER; mnx:WATER), H2O, charge 0, SMILES [H]O[H]

The same reaction in each source database:
- KEGG: 3'-N-Debenzoyl-2'-deoxytaxol + Reduced acceptor + Oxygen <=> 3'-N-Debenzoyltaxol + Acceptor + H2O

Names: 13-O-beta-phenylalanoylbaccatin III 2'-hydroxylase
EC numbers: 1.14.-.-
Source identifiers: KEGG R08173
MetaNetX MNXR111748
